Organism: Bos taurus
Type: enzyme
General function: Involved in nucleic acid binding

## Associated metabolites
trans-Aconitic acid

Protein: ZNF8 protein (gene ZNF8, UniProt A4IFV7, BMDBP01783)